This overall pathway elucidation is based on the association of individual validated and statistically significant metabolites with KEGG pathways
A Comprehensive Metabolomic Investigation in Urine of Mice Exposed to Strontium-90. Maryam Goudarzi, et al. Radiat Res. ;183(6):665-674. PMC5320572, FIG. 4

This overall pathway elucidation is based on the association of individual validated and statistically significant metabolites with KEGG pathways. The butanoate metabolism is shown in the center as it was linked to TCA cycle, glycolysis, vitamin B metabolism and glutamate metabolism. These pathways are central to energy production. Intermediates of these pathways have been found at lower levels in the urine of 90Srexposed mice at 2.0 Gy (day 7 and 9 after exposure) and 5.0 Gy (day 25 and 30 after exposure) compared to control mice.
